erbb3b (ZFIN:ZDB-GENE-050107-1)
Organism: Danio rerio
Type: Gene Ontology causal activity model

Annotated activities:
- erbb3b acts causally upstream of or within neural crest cell migration [mutant phenotype: PMID 18599505]
- erbb3b acts causally upstream of or within neural crest cell development [mutant phenotype: PMID 18508863]
- erbb3b acts causally upstream of or within Schwann cell differentiation [mutant phenotype: PMID 16875686]
- erbb3b acts causally upstream of or within developmental pigmentation [mutant phenotype: PMID 18508863]
- erbb3b acts causally upstream of or within melanocyte differentiation [mutant phenotype: PMID 23364329]
- erbb3b acts causally upstream of or within startle response [mutant phenotype: PMID 16875686]
- erbb3b acts causally upstream of or within glial cell migration [mutant phenotype: PMID 15797019]
- erbb3b acts causally upstream of or within myelination of posterior lateral line nerve axons [mutant phenotype: PMID 16875686]
- erbb3b acts causally upstream of or within fin regeneration [mutant phenotype: PMID 19133254]
- erbb3b acts causally upstream of or within myelination of anterior lateral line nerve axons [mutant phenotype: PMID 16875686]
- erbb3b acts causally upstream of or within lateral line development [mutant phenotype: PMID 9007244]
- erbb3b acts causally upstream of or within axonal fasciculation [mutant phenotype: PMID 16875686]
- erbb3b acts causally upstream of or within myelination [mutant phenotype: PMID 15797019]
- erbb3b acts causally upstream of or within Schwann cell development [mutant phenotype: PMID 16875686]
- erbb3b has signaling receptor activity [sequence similarity: GO_REF:0000024]